Type: protein
Organism: Homo sapiens

Curated causal relations that act on it:
1. SPI1 (Transcription factor PU.1) increases the expression of [this protein] by transcriptional regulation (indirect).
  Evidence (PMID 12393465; Homo sapiens): In patients with t(8;21), expression of the cell surface markers CD11b, [this protein], and CD64 was less in comparison to patients without t(8;21) (Figure 5B). [this protein] and CD64 promoters have putative PU.1 binding sites but not AML1-, C/EBPα-, or MEF-binding sites suggesting that down-regulation of the function of PU.1 by AML1-ETO could possibly be an important step in progression toward leukemia.

Regulated entity: CD14
Identifier: P08571
Protein name: Monocyte differentiation antigen CD14